Protein: DBF4 (DBF4-CDC7 kinase regulatory subunit)
Species: Homo sapiens
Database: PhosphoSitePlus regulatory sites
Protein type: Cell cycle regulation; Protein kinase, regulatory subunit
UniProt: Q9UBU7

Modified sites with a known effect (3):
- T449 phosphorylation: DDIRQNFtQLPLHKN | process: cell cycle regulation | note: DBF4 phosphorylaion is important for supressing DNA replication. | PMID 22123827
- S502 phosphorylation: FSTDNSGsQPKQKSD | process: cell cycle regulation | note: DBF4 phosphorylaion is important for supressing DNA replication. | PMID 22123827
- S539 phosphorylation: GLITINSsQEHLTVQ | process: cell cycle regulation | note: DBF4 phosphorylaion is important for supressing DNA replication. | PMID 22123827
